Reaction: S-adenosyl-L-homocysteine (MNXM1102167) + 4'-methoxyisoflavone (MNXM726008) = S-adenosyl-L-methionine (MNXM1363767) + isoflavone (MNXM727228)
Not balanced or not checked.
Compounds:
- S-adenosyl-L-homocysteine (MNXM1102167; chebi:57856), C14H20N6O5S, charge 0, SMILES NC1=NC=NC2=C1N=CN2[C@@H]1O[C@H](CSCC[C@H]([NH3+])C(=O)[O-])[C@@H](O)[C@H]1O
- 4'-methoxyisoflavone (MNXM726008; chebi:1734), C16H12O3, charge 0, SMILES COC1=CC=C(C2=COC3=CC=CC=C3C2=O)C=C1
- S-adenosyl-L-methionine (MNXM1363767; chebi:59789), C15H23N6O5S, charge 1, SMILES C[S+](CC[C@H]([NH3+])C(=O)[O-])C[C@H]1O[C@@H](N2C=NC3=C2N=CN=C3N)[C@H](O)[C@@H]1O
- isoflavone (MNXM727228; chebi:18220), C15H10O2, charge 0, SMILES O=C1C(C2=CC=CC=C2)=COC2=C1C=CC=C2

The same reaction in each source database:
- ModelSEED: S-Adenosyl-L-methionine + Isoflavone = S-Adenosyl-homocysteine + 4'-O-Methylisoflavone

Names: S-adenosyl-L-methionine:isoflavone 4'-O-methyltransferase; isoflavone 4'-O-methyltransferase
EC numbers: 2.1.1.46 (isoflavone 4'-O-methyltransferase)
Source identifiers: ModelSEED rxn05075
MetaNetX MNXR144543
